# ftz (fushi tarazu)

Organism: Drosophila melanogaster
Source: DroID transcription factor to gene interactions

Targets from REDfly-18-JAN-11 (5):
- tsh (teashirt)
- en (engrailed)
- gsb (gooseberry)
- Antp (Antennapedia)
- Ubx (Ultrabithorax)

Targets from modENCODE-24-JAN-11 (139):
ac Ac3 Agpat4 Arp8 ato ben blot Brd Ca-alpha1T cana CG10035 CG10914 CG13001 CG13216 CG13217 CG14408 CG14427 CG14506 CG14785 CG14926 CG14937 CG15445 CG15459 CG15480 CG15641
CG15642 CG18011 CG18135 CG2006 CG2224 CG2321 CG2652 CG31637 CG32650 CG33169 CG33170 CG33695 CG33777 CG34130 CG3420 CG34224 CG34409 CG4382 CG4476 CG4678 CG4702 CG6073 CG6294 CG6299 CG6362
CG6769 CG6966 CG7884 CG7997 CG8112 CG8204 CG8249 CG9168 CG9175 CG9436 CG9674 cmet cno Cpr CycD disco Dpm3 dpp feo GstD11 HLH3B Hou Hr4 Hsp60A HtrA2
hyx Ih kdn larp lolal Lrpprc2 MFS14 mib1 Miga mir-8 mir-958 mir-ban mir-bft Mlc-c mor mri mRpL11 mRpS18B Mtpbeta ND-75 Nek2 Nepl8 Nrt nudC Nup62
nvy opa pbl Pex19 phtm pigs Polr1E Pop1 prd Ptr RabGGTa Rac2 rdx rno RpS4 santa-maria sca Septin4 shn shtd sick siz slp1 snRNP-U1-70K sowah
tld tll Tollo Tom Tpi tun Ucp4B Ucp4C unc upd2 wake wapl wech ZAP3

Targets from modENCODE-24-JAN-11,REDfly-18-JAN-11 (1):
- ftz (fushi tarazu)
